# mRNA N1-methyladenine demethylase
EC 1.14.11.54
Class: Oxidoreductases > Acting on paired donors, with incorporation or reduction of molecular oxygen > With 2-oxoglutarate as one donor, and incorporation of one atom of oxygen into each donor
Systematic name: mRNA-N1-methyladenine,2-oxoglutarate:oxygen oxidoreductase (formaldehyde-forming)
Also called: ALKBH3

## Reaction
N1-methyladenine in mRNA + 2-oxoglutarate + O2 = adenine in mRNA + formaldehyde + succinate + CO2

## Substrates
N1-methyladenine in mRNA; 2-oxoglutarate; O2

## Products
adenine in mRNA; formaldehyde; succinate; CO2

## Comment
Contains iron(II). Catalyses oxidative demethylation of mRNA N1-methyladenine. The enzyme is also involved in alkylation repair in DNA [2].

## Orthologs
mRNA N1-methyladenine demethylase (ALKBH3, DEPC1, K10860): human ALKBH3

## History
EC 1.14.11.54 created 2016

## References
Sundheim O et al. Human ABH3 structure and key residues for oxidative demethylation to reverse DNA/RNA damage. EMBO J 25:3389-97 (2006) PMID:16858410
Dango S et al. DNA unwinding by ASCC3 helicase is coupled to ALKBH3-dependent DNA alkylation repair and cancer cell proliferation. Mol Cell 44:373-84 (2011) PMID:22055184
Li X et al. Transcriptome-wide mapping reveals reversible and dynamic N(1)-methyladenosine methylome. Nat Chem Biol 12:311-6 (2016) PMID:26863410
